Biotin metabolism in Homo sapiens
Subsystem of Recon3D, a genome-scale metabolic model of Homo sapiens. It holds 12 reactions and 2 genes.

1. Biotinidase (biotin), nuclear, EC 3.5.1.12
   Biocyt c + H2O -> Biotin + L-Lysine  (nucleus)
   Genes: BTD

2. Biotinidase (biotin), extracellular, EC 3.5.1.12
   Biocyt c + H2O -> Biotin + L-Lysine  (extracellular space)
   Genes: BTD

3. Apocarboxylase formation, mitochondrial
   Apocarboxlase (no lys residue) + L-Lysine -> Apocarboxylase (Lys residue) + H2O + H+  (mitochondria)

4. Holocarboxylase synthestase (biotin protein ligase), mitochondrial
   Apocarboxylase (Lys residue) + Biotinyl 5 AMP -> AMP + Holocarboxylase (biotin covalent bound to Lys residue of apoC) + H+  (mitochondria)
   Genes: HLCS

5. Proteolysis of apoC-Lys-btn, mitochondrial
   Holocarboxylase (biotin covalent bound to Lys residue of apoC) + H2O -> Apocarboxlase (no lys residue) + Biocyt c  (mitochondria)

6. Biotinidase (biotin), mitochondrial, EC 3.5.1.12
   Biocyt c + H2O -> Biotin + L-Lysine  (mitochondria)
   Genes: BTD

7. Biotin-[acetyl-CoA-carboxylase] ligase, mitochondrial, EC 6.3.4.10, 6.2.1.11, 6.3.4.15, 6.3.4.11, 6.3.4.9
   ATP + Biotin + H+ -> Biotinyl 5 AMP + Diphosphate  (mitochondria)
   Genes: HLCS

8. Proteolysis of apoC-Lys-btn
   Holocarboxylase (biotin covalent bound to Lys residue of apoC) + H2O -> Apocarboxlase (no lys residue) + Biocyt c  (cytosol)

9. Apocarboxylase formation
   Apocarboxlase (no lys residue) + L-Lysine -> Apocarboxylase (Lys residue) + H2O + H+  (cytosol)

10. Holocarboxylase synthestase (biotin protein ligase)
   Apocarboxylase (Lys residue) + Biotinyl 5 AMP -> AMP + Holocarboxylase (biotin covalent bound to Lys residue of apoC) + H+  (cytosol)
   Genes: HLCS

11. Biotinidase (biotin), EC 3.5.1.12
   Biocyt c + H2O -> Biotin + L-Lysine  (cytosol)
   Genes: BTD

12. Biotin acetyl CoA carboxylase ligase, EC 6.3.4.10, 6.2.1.11, 6.3.4.15, 6.3.4.11, 6.3.4.9
   ATP + Biotin + H+ -> Biotinyl 5 AMP + Diphosphate  (cytosol)
   Genes: HLCS

Genes: HLCS, BTD